MNXR203402: reaction in the MetaNetX namespace

Reaction: a 1,2-diacyl-sn-glycero-3-phospho-(1D-myo-inositol 4-phosphate) [side 1] + a 1,2-diacyl-sn-glycero-3-phospho-L-serine [side 2] = a 1,2-diacyl-sn-glycero-3-phospho-(1D-myo-inositol 4-phosphate) [side 2] + a 1,2-diacyl-sn-glycero-3-phospho-L-serine [side 1]
Mass and charge balanced. Transport between compartments.
Compounds:
- a 1,2-diacyl-sn-glycero-3-phospho-(1D-myo-inositol 4-phosphate) (MNXM1105931; chebi:58178), C11H15O16P2*2, charge -3, SMILES [*]C(=O)OC[C@H](COP(=O)([O-])O[C@H]1[C@H](O)[C@@H](O)[C@H](OP(=O)([O-])[O-])[C@@H](O)[C@H]1O)OC([*])=O
- a 1,2-diacyl-sn-glycero-3-phospho-L-serine (MNXM1108038; chebi:57262), C8H11NO10P*2, charge -1, SMILES [*]C(=O)OC[C@H](COP(=O)([O-])OC[C@H]([NH3+])C(=O)[O-])OC([*])=O

The same reaction in each source database:
- Rhea 81667: a 1,2-diacyl-sn-glycero-3-phospho-(1D-myo-inositol 4-phosphate)(out) + a 1,2-diacyl-sn-glycero-3-phospho-L-serine(in) = a 1,2-diacyl-sn-glycero-3-phospho-(1D-myo-inositol 4-phosphate)(in) + a 1,2-diacyl-sn-glycero-3-phospho-L-serine(out)
